Saccharomyces cerevisiae S288C: enzymatic reactions outside pathways, EC 4.1

Source: YeastPathways

Reactions:
- S-adenosyl-L-methionine + an N1-methylguanine37 in tRNAPhe + pyruvate => 4-demethylwyosine37 in tRNAPhe + L-methionine + 5'-deoxyadenosine + CO2 + H2O (EC 4.1.3.44; RXN-14516)
   enzyme: tRNA-4-demethylwyosine synthase, encoded by TYW1 (YPL207W); cofactors: a [4Fe-4S] iron-sulfur cluster; evidence: experimental, PMID 16642040
- phytosphingosine 1-phosphate => 2-hydroxyhexadecanal + O-phosphoethanolamine (EC 4.1.2.27; RXN-13729)
   enzyme: phytosphingosine 1-phosphate aldolase, encoded by DPL1 (YDR294C); cofactors: pyridoxal 5'-phosphate; evidence: experimental, PMID 9334171
- oxaloacetate + ITP <=> CO2 + phosphoenolpyruvate + IDP (EC 4.1.1.32; RXN-12481)
   enzyme: phosphoenolpyruvate carboxykinase, encoded by PCK1 (YKR097W)
- (R)-4-hydroxy-4-methyl-2-oxoglutarate <=> 2 pyruvate (EC 4.1.3.17; RXN-12074)
   enzyme: bifunctional 4-hydroxy-4-methyl-2-oxoglutarate aldolase/oxaloacetate decarboxylase, encoded by YER010C
- 7,8-dihydromonapterin => glycolaldehyde + 6-(hydroxymethyl)-7,8-dihydropterin (EC 4.1.2.25; RXN-10857)
   enzyme: FOLic acid synthesis, encoded by FOL1 (YNL256W)
- uroporphyrinogen-I + 4 H+ => coproporphyrinogen I + 4 CO2 (EC 4.1.1.37; RXN-10642)
   enzyme: uroporphyrinogen decarboxylase, encoded by HEM12 (YDR047W)
- H+ + oxalyl-CoA => CO2 + formyl-CoA (EC 4.1.1.8; OXALYL-COA-DECARBOXYLASE-RXN)
   enzyme: oxalyl-CoA decarboxylase, encoded by YEL020C; evidence: computational, PMID 24291261
- oxaloacetate + H+ => pyruvate + CO2 (EC 4.1.1.112; OXALODECARB-RXN)
   enzyme: bifunctional 4-hydroxy-4-methyl-2-oxoglutarate aldolase/oxaloacetate decarboxylase, encoded by YER010C
- (2R,3S)-2-methylisocitrate <=> succinate + pyruvate (EC 4.1.3.30; METHYLISOCITRATE-LYASE-RXN)
   enzyme: IsoCitrate Lyase, encoded by ICL2 (YPR006C)
- L-allo-threonine <=> glycine + acetaldehyde (EC 4.1.2.48, 4.1.2.49; LTAA-RXN)
   enzyme: L-allo-threonine aldolase, encoded by GLY1 (YEL046C); cofactors: pyridoxal 5'-phosphate; evidence: experimental, PMID 9151955
- (1S,2R)-1-C-(indol-3-yl)glycerol 3-phosphate => indole + D-glyceraldehyde 3-phosphate (EC 4.1.2.8; RXN0-2381)
   enzyme: tryptophan synthetase, encoded by TRP5 (YGL026C)
- β-D-fructofuranose 1-phosphate <=> glycerone phosphate + D-glyceraldehyde (EC 4.1.2.13; RXN-8631)
   enzyme: aldolase, encoded by FBA1 (YKL060C)
- a dimer of non-adjacent 2'-deoxycytidine and thymidine in DNA + hν => a 2'-deoxycytidine in DNA + a thymidine in DNA (EC 4.1.99.3; DEOXYRIBODIPYRIMIDINE-PHOTOLYASE-RXN)
   enzyme: PHotoreactivation Repair deficient, encoded by PHR1 (YOR386W)
- trans-cinnamate + H+ => styrene + CO2 (EC 4.1.1.102; RXN-803)
   enzyme: trans cinamate decarboxylase, encoded by FDC1 (YDR539W); evidence: experimental, PMID 20471595
- 4-coumarate + H+ => 4-vinylphenol + CO2 (EC 4.1.1.102; RXN-802)
   enzyme: 4-coumarate decarboxylase, encoded by FDC1 (YDR539W); evidence: experimental, PMID 20471595
- H+ + ferulate => 4-vinylguaiacol + CO2 (EC 4.1.1.102; RXN-801)
   enzyme: ferulate decarboxylase, encoded by FDC1 (YDR539W); evidence: experimental, PMID 20471595
- H+ + 4-(methylsulfanyl)-2-oxobutanoate => 3-methylthiopropanal + CO2 (EC 4.1.1.1; RXN-7704)
   enzyme: 2-oxo-4-methylthiobutanoate carboxy-lyase, encoded by ARO10 (YDR380W); evidence: experimental, PMID 12499363. Note: Dickinson et al have shown that any one of the family of decarboxylase-like enzymes encoded by PDC1, PDC5, PDC6 or ARO10 can catalyze the decarboxylation step in amino acid catabolism (decarboxylation of the deaminated amino acid into an aldehyde) in the yeast Saccharomyces cerevisiae [PMID 12499363]. However, Recent work showd that ARA10 is the primary 2-oxo decarboxylase involved in the decarboxylation of L-phenylalanine, L-leucine and L-methionine [PMID 15933030].
- H+ + 4-methyl-2-oxopentanoate => 3-methylbutanal + CO2 (EC 4.1.1.72; RXN-7692)
   enzyme: keto-isocaproate decarboxylase, encoded by THI3 (YDL080C); cofactors: Mg2+, thiamine diphosphate; evidence: experimental, PMID 9341119
- H+ + 3-methyl-2-oxobutanoate => isobutanal + CO2 (EC 4.1.1.72; RXN-7643)
   enzyme: 2-oxoisovalerate carboxy-lyase, encoded by PDC6 (YGR087C); evidence: experimental, PMID 1744053
   enzyme: decarboxylase, encoded by PDC5 (YLR134W)
   enzyme: 2-oxoisovalerate carboxy-lyase, encoded by PDC1 (YLR044C); evidence: experimental, PMID 8828822
   enzyme: branched-chain-2-oxoacid decarboxylase, encoded by THI3 (YDL080C)
- 2-hydroxy-4-oxobutane-1,2,4-tricarboxylate <=> pyruvate + oxaloacetate (EC 4.1.3.17; RXN-2464)
   enzyme: bifunctional 4-hydroxy-4-methyl-2-oxoglutarate aldolase/oxaloacetate decarboxylase, encoded by YER010C
- 4-hydroxy-4-methyl-2-oxoglutarate <=> 2 pyruvate (EC 4.1.3.17; 4.1.3.17-RXN)
   enzyme: bifunctional 4-hydroxy-4-methyl-2-oxoglutarate aldolase/oxaloacetate decarboxylase, encoded by YER010C
- oxaloacetate + GTP <=> CO2 + phosphoenolpyruvate + GDP (EC 4.1.1.32; 4.1.1.32-RXN)
   enzyme: phosphoenolpyruvate carboxykinase, encoded by PCK1 (YKR097W)
- D-sedoheptulose 1-phosphate <=> glycerone phosphate + D-erythrose (EC 4.1.2.13; RXN-19916)
   enzyme: fructose-bisphosphate aldolase, encoded by FBA1 (YKL060C)
- a dimer of non-adjacent thymidine and 2'-deoxycytidine in DNA + hν => a 2'-deoxycytidine in DNA + a thymidine in DNA (EC 4.1.99.3; RXN-19248)
   enzyme: deoxyribodipyrimidine photo-lyase, encoded by PHR1 (YOR386W)
- a dimer of adjacent thymidine and 2'-deoxycytidine in DNA + hν => adjacent thymidine-2'-deoxycytidine in DNA (EC 4.1.99.3; RXN-19247)
   enzyme: deoxyribodipyrimidine photo-lyase, encoded by PHR1 (YOR386W)
- a dimer of adjacent 2'-deoxycytidine and thymidine in DNA + hν => adjacent 2'-deoxycytidine-thymidine in DNA (EC 4.1.99.3; RXN-19246)
   enzyme: deoxyribodipyrimidine photo-lyase, encoded by PHR1 (YOR386W)
- a dimer of adjacent thymidines in DNA + hν => two adjacent thymidines in DNA (EC 4.1.99.3; RXN-19245)
   enzyme: deoxyribodipyrimidine photo-lyase, encoded by PHR1 (YOR386W)
- a dimer of non-adjacent pyrimidine nucleosides in DNA + hν => 2 pyrimidine nucleoside in DNA (EC 4.1.99.3; RXN-19244)
   enzyme: deoxyribodipyrimidine photo-lyase, encoded by PHR1 (YOR386W)
- a dimer of adjacent pyrimidine nucleosides in DNA + hν => two adjacent pyrimidine nucleosides in DNA (EC 4.1.99.3; RXN-19243)
   enzyme: deoxyribodipyrimidine photo-lyase, encoded by PHR1 (YOR386W)
- a dimer of adjacent 2'-deoxycytidines in DNA + hν => two adjacent 2'-deoxycytidines in DNA (EC 4.1.99.3; RXN-19242)
   enzyme: deoxyribodipyrimidine photo-lyase, encoded by PHR1 (YOR386W)
- a dimer of non-adjacent 2'-deoxycytidines in DNA + hν => 2 2'-deoxycytidine in DNA (EC 4.1.99.3; RXN-19026)
   enzyme: deoxyribodipyrimidine photo-lyase, encoded by PHR1 (YOR386W)
- a cyclobutane dimer of non-adjacent thymidines in DNA + hν => 2 thymidine in DNA (EC 4.1.99.3; RXN-19025)
   enzyme: deoxyribodipyrimidine photo-lyase, encoded by PHR1 (YOR386W)
